Reduced, Anterior swim bladder inflation leads to Reduced, Swimming performance
Key event relationship 1034, AOP-Wiki
Upstream event: Reduced, Anterior swim bladder inflation
Downstream event: Reduced, Swimming performance

Taxa (evidence): zebrafish (high), fathead minnow (low)
Life stages: Larvae (high)
Sex: Unspecific (moderate)

Part of:
- Deiodinase 2 inhibition leading to increased mortality via reduced anterior swim bladder inflation (AOP 156)
- Deiodinase 1 inhibition leading to increased mortality via reduced anterior swim bladder inflation (AOP 158)
- Thyroperoxidase inhibition leading to increased mortality via reduced anterior swim bladder inflation (AOP 159)

Description:
Effects on swim bladder inflation can alter swimming performance and buoyancy of fish, which is essential for predator avoidance, energy sparing, migration, reproduction and feeding behaviour, resulting in increased mortality.

Weight of evidence:
The weight of evidence supporting a direct linkage between these two KEs, i.e. reduced anterior swim bladder inflation and reduced swimming performance, is weak.

Biological plausibility:
The anterior chamber of the swim bladder has a function in regulating the buoyancy of fish, by altering the volume of the swim bladder (Roberston et al., 2007). Fish rely on the lipid and gas content in their body to regulate their position within the water column, with the latter being more efficient at increasing body buoyancy. Therefore, fish with functional swim bladders have no problem supporting their body (Brix 2002), while it is highly likely that impaired inflation severely impacts swimming performance. Fish with no functional swim bladder can survive, but are severely disadvantaged, making the likelihood of surviving smaller.
Several studies in zebrafish and fathead minnow showed that a smaller AC was associated with a larger posterior chamber (Nelson et al., 2016; Stinckens et al., 2016; Cavallin et al., 2017, Stinckens et al., 2020) suggesting a possible compensatory mechanism. As shown by Stoyek et al. (2011) however, the AC volume is highly dynamic under normal conditions due to a series of regular corrugations running along the chamber wall, and is in fact the main driver for adjusting buoyancy while the basic PC volume remains largely invariable. Therefore, it is plausible to assume that functionality of the swim bladder is affected when AC inflation is incomplete, even when the PC appears to fully compensate the gas volume of the swim bladder.

Empirical evidence:
- Lindsey et al. (2010) showed that zebrafish started swimming deeper down in the water column upon inflation of the anterior chamber, confirming a role of the anterior chamber in supporting swimming performance.
- After exposure to 2-mercaptobenzothiazole, a TPO inhibitor, from 0 to 32 days post fertilization (dpf) in zebrafish, the swimming activity of fish was impacted starting at 26 dpf if the inflation of the anterior chamber of the swim bladder was impaired or had no normal structure/size (Stinckens et al., 2016).
- Methimazole (MMI) and propylthiouracil (PTU), two thyroperoxidase inhibitors, and iopanoic acid (IOP), a deiodinase inhibitor, each reduced both anterior chamber inflation and swimming distance in zebrafish exposed from fertlization until the age of 32 days (Stinckens et al., 2020). Stinckens et al. (2020) showed a specific, direct link between reduced anterior chamber inflation and reduced swimming performance.
- First, after 21 d of exposure to 111 mg/L propylthiouracil around 30% of anterior chambers were not inflated and swimming distance was reduced, while by 32 days post fertilization all larvae had inflated their anterior chamber (although chamber surface was still smaller) and the effect on swimming distance had disappeared.
- The most direct way to assess the role of anterior chamber inflation in swimming performance, however, is to compare larvae with and without inflated anterior chamber at the same time point and within the same experimental treatment. Both in the propylthiouracil exposure at 21 days post fertilization and in the iopanoic acid exposure at 21 and 32 days post fertilization, swimming distance was clearly reduced in larvae lacking an inflated anterior chamber, while the swimming distance of larvae with inflated anterior chamber was equal to that of controls.
- Exposure concentrations were selected where the posterior chamber inflates. Even though the posterior chamber was generally larger when anterior chamber inflation was reduced, this did not remove the effect on swimming performance, confirming a direct link between proper anterior chamber inflation and swimming performance.
- No morphological effects were observed, but in some treatments reduced length and/or condition factor was observed. However, reduced swimming performance after 32 days of IOP exposure to medium concentrations was not accompanied by reduced length or condition factor. Therefore, at least in this study no evidence was found that the effect on swimming performance was an indirect consequence of effects other than reduced swim bladder inflation.
- It has also been reported that larvae that fail to inflate their swim bladder use additional energy to maintain buoyancy (Lindsey et al., 2010, Goodsell et al. 1996), possibly contributing to reduced swimming activity.

Uncertainties and inconsistencies:
After exposure to 100 mg/L methimazole, 95% of the zebrafish larvae failed to inflate their anterior chamber at 32 dpf and swimming distance was reduced (Stinckens et al., 2020). On the other hand, there was no effect of impaired anterior chamber inflation on swimming distance in the methimazole exposure of 50 mg/L. Also, inflated but smaller anterior chambers did not result in a decreased swimming performance in this study. A similar result, where non-inflated anterior chambers did not consistently lead to reduced swimming performance, was previously found after exposure to 2-mercaptobenzothiazole (Stinckens et al., 2016). In summary, the precise relationship between these two KEs is not easy to determine and may be different for different chemicals. This is in part due to the complexity of the swim bladder system and the difficulty of distinguishing effects resulting from altered anterior chamber inflation from those resulting from altered posterior chamber inflation. Additionally, swimming capacity can be affected via other processes which may or may not depend on the HPT axis, such as general malformations, decreased cardiorespiratory function, energy metabolism and growth.
As Robertson et al., (2007) reported, the swim bladder only starts regulating buoyancy actively from 32 dpf onward in zebrafish, possibly explaining the lack of effect on swimming capacity in some cases.
The anterior chamber is also important for producing and transducing sound through the Weberian Apparatus (Popper, 1974; Lechner and Ladich, 2008). It is highly plausible that impaired inflation or size of the anterior swim bladder could lead to increased mortality as hearing loss would affect their ability to respond to their surrounding environment, thus impacting ecological relevant endpoints such as predator avoidance or prey seeking (Wisenden et al., 2008; Fay, 2009).

Quantitative understanding:
The direct quantitative evidence supporting the connection between anterior chamber impairment and swimming capacity is lacking.

Taxonomic applicability:
Taxonomic: Importance of proper functioning of the swim bladder for supporting natural swimming behaviour can be plausibly assumed to be generally applicable to fish possessing an anterior chamber. Evidence exists for the role of the posterior chamber in swimming performance comes from a wide variety of freshwater and marine fish species. Evidence for the specific role of the anterior chamber is however less abundant.
Life stage: In zebrafish, the anterior chamber inflates around 21 days post fertilization (dpf) which is during the larval stage. In the fathead minnow, the anterior chamber inflates around 14 dpf, also during the larval stage. Therefore this KER is only applicable to the larval life stage. To what extent fish can survive and swim with partly inflated swim bladders during later life stages is unknown.
Sex: This KER plausibly applicable to both sexes. Sex differences are not often investigated in tests using early life stages of fish. For zebrafish and fathead minnow, it is currently unclear whether sex-related differences are important in determining the magnitude of the changes in this KER. Different fish species have different sex determination and differentiation strategies. Zebrafish do not have identifiable heteromorphic sex chromosomes and sex is determined by multiple genes and influenced by the environment (Nagabhushana and Mishra, 2016). Zebrafish are undifferentiated gonochorists since both sexes initially develop an immature ovary (Maack and Segner, 2003). Immature ovary development progresses until approximately the onset of the third week. Later, in female fish immature ovaries continue to develop further, while male fish undergo transformation of ovaries into testes. Final transformation into testes varies among male individuals, however finishes usually around 6 weeks post fertilization. Since the anterior chamber inflates around 21 days post fertilization in zebrafish, sex differences are expected to play a minor role. Fathead minnow gonad differentiation also occurs during larval development. Fathead minnows utilize a XY sex determination strategy and markers can be used to genotype sex in life stages where the sex is not yet clearly defined morphologically (Olmstead et al., 2011). Ovarian differentiation starts at 10 dph followed by rapid development (Van Aerle et al., 2004). At 25 dph germ cells of all stages up to the primary oocytes stage were present and at 120 dph, vitellogenic oocytes were present. The germ cells (spermatogonia) of the developing testes only entered meiosis around 90–120 dph. Mature testes with spermatozoa are present around 150 dph. Since the anterior chamber inflates around 14 days post fertilization (9 dph) in fathead minnows, sex differences are expected to play a minor role in the current KER.

References:
Brix O (2002) The physiology of living in water. In: Hart PJ, Reynolds J (eds) Handbook of Fish Biology and Fisheries, Vol. 1, pp. 70–96. Blackwell Publishing, Malden, USA.
Cavallin, J.E., Ankley, G.T., Blackwell, B.R., Blanksma, C.A., Fay, K.A., Jensen, K.M., Kahl, M.D., Knapen, D., Kosian, P.A., Poole, S.T., Randolph, E.C., Schroeder, A.L., Vergauwen, L., Villeneuve, D.L., 2017. Impaired swim bladder inflation in early life stage fathead minnows exposed to a deiodinase inhibitor, iopanoic acid. Environmental Toxicology and Chemistry 36, 2942-2952.
Czesny, S.J., Graeb, B.D.S., Dettmersn, J.M., 2005. Ecological consequences of swimbladder noninflation for larval yellow perch. Trans. Am. Fish. Soc. 134,1011–1020, http://dx.doi.org/10.1577/T04-016.1.
Fay, R., 2009. Soundscapes and the sense of hearing of fishes. Integrative Zool. 4,26–32.
Goodsell, D.S., Morris, G.M., Olsen, A.J. 1996. Automated docking of fleixble ligands. Applications of Autodock. J. Mol. Recogonition, 9:1-5.
Lechner, W., Ladich, F., 2008. Size matters: diversity in swimbladders andWeberian ossicles affects hearing in catfishes. J. Exp. Biol. 211, 1681–1689.
Lindsey, B.W., Smith, F.M., Croll, R.P., 2010. From inflation to flotation: contribution of the swimbladder to whole-body density and swimming depth during development of the zebrafish (Danio rerio). Zebrafish 7, 85–96, http://dx.doi.org/10.1089/zeb.2009.0616.
Maack, G., Segner, H., 2003. Morphological development of the gonads in zebrafish. Journal of Fish Biology 62, 895-906.
Nagabhushana A, Mishra RK. 2016. Finding clues to the riddle of sex determination in zebrafish. Journal of Biosciences. 41(1):145-155.
Nelson, K., Schroeder, A., Ankley, G., Blackwell, B., Blanksma, C., Degitz, S., Flynn, K., Jensen, K., Johnson, R., Kahl, M., Knapen, D., Kosian, P., Milsk, R., Randolph, E., Saari, T., Stinckens, E., Vergauwen, L., Villeneuve, D., 2016. Impaired anterior swim bladder inflation following exposure to the thyroid peroxidase inhibitor 2-mercaptobenzothiazole part I: Fathead minnow. Aquatic Toxicology 173, 192-203.
Olmstead AW, Villeneuve DL, Ankley GT, Cavallin JE, Lindberg-Livingston A, Wehmas LC, Degitz SJ. 2011. A method for the determination of genetic sex in the fathead minnow, pimephales promelas, to support testing of endocrine-active chemicals. Environmental Science & Technology. 45(7):3090-3095.
Roberston, G.N., McGee, C.A.S., Dumbarton, T.C., Croll, R.P., Smith, F.M., 2007.Development of the swim bladder and its innervation in the zebrafish, Danio rerio. J. Morphol. 268, 967–985, http://dx.doi.org/10.1002/jmor.
Stinckens, E., Vergauwen, L., Blackwell, B.R., Anldey, G.T., Villeneuve, D.L., Knapen, D., 2020. Effect of Thyroperoxidase and Deiodinase Inhibition on Anterior Swim Bladder Inflation in the Zebrafish. Environmental Science & Technology 54, 6213-6223.
Stinckens, E., Vergauwen, L., Schroeder, A.L., Maho, W., Blackwell, B., Witter, H.,Blust, R., Ankley, G.T., Covaci, A., Villenueve, D.L., Knapen, D., 2016. Disruption of thyroid hormone balance after 2-mercaptobenzothiazole exposure causes swim bladder inflation impairment—part II: zebrafish. Aquat. Toxicol. 173:204-17.
Stoyek, M.R., Smith, F.M., Croll, R.P., 2011. Effects of altered ambient pressure on the volume and distribution of gas within the swimbladder of the adult zebrafish, Danio rerio. Journal of Experimental Biology 214, 2962-2972.
van Aerle R, Runnalls TJ, Tyler CR. 2004. Ontogeny of gonadal sex development relative to growth in fathead minnow. Journal of Fish Biology. 64(2):355-369.
Wisenden, B.D., Pogatschnik, J., Gibson, D., Bonacci, L., Schumacher, A., Willet, A.,2008. Sound the alarm: learned association of predation risk with novelauditory stimuli by fathead minnows (Pimephales promelas) and glowlighttetras (Hemigrammus erythrozonus) after single simultaneous pairings withconspecific chemical alarm cues. Environ. Biol. Fish 81, 141–147.
Woolley, L.D., Qin, J.G., 2010. Swimbladder inflation and its implication to theculture of marine finfish larvae. Rev. Aquac. 2, 181–190, http://dx.doi.org/10.1111/j.1753-5131.2010.01035.x.